yqhQP
Bacillus subtilis 168, DBTBS 4.1

Genes
Genes Synonyms Direction Genome position Function COG ID
yqhQ
+ 2541051..2542007 COG3872R
yqhP
+ 2542047..2542442

 

Operon evidence: Genome analysis
Reference: Petersohn A, et al. (1999)

Promoters

Binding factor Regulation Location Absolute position Binding seq.(cis-element) Experimental evidence
SigB Promoter ND 2540891..2540932 CTGCGAGTAAAATTTGAAAATAACGGGTATAATGCATGTAGA Petersohn A, et al. (1999): HB
SigF Promoter -50:+10 2540883..2540942 TTTGGCAGCTGCGAGTAAAATTTGAAAATAACGGGTATAATGCATGTAGAAAAAGCAAGG Wang S, et al. (2006): AR, Race-PCR

Terminator

Terminator sequence Absolute position Position from stop codon Free energy [kcal/mol] Downstream of
TTTACCTAGCTCAATCAGGGCTAGTTTTTTTTGTTGTGTT
     >>>>>>>     <<<<<<<
2542483..2542501
41..59
-11.3
yqhP
